MNXR171556: reaction in the MetaNetX namespace

Reaction: CoA + pyrethrin II = (1R,3R)-pyrethroyl-CoA + (Z,S)-pyrethrolone
Mass and charge balanced.
Compounds:
- CoA (MNXM727276; chebi:57287), C21H32N7O16P3S, charge -4, SMILES CC(C)(COP(=O)([O-])OP(=O)([O-])OC[C@H]1O[C@@H](N2C=NC3=C2N=CN=C3N)[C@H](O)[C@@H]1OP(=O)([O-])[O-])[C@@H](O)C(=O)NCCC(=O)NCCS
- pyrethrin II (MNXM740320; chebi:27474), C22H28O5, charge 0, SMILES C=C/C=C\CC1=C(C)[C@@H](OC(=O)[C@@H]2[C@@H](/C=C(\C)C(=O)OC)C2(C)C)CC1=O
- (1R,3R)-pyrethroyl-CoA (MNXM747403; chebi:143953), C32H46N7O19P3S, charge -4, SMILES COC(=O)/C(C)=C/[C@@H]1[C@@H](C(=O)SCCNC(=O)CCNC(=O)[C@H](O)C(C)(C)COP(=O)([O-])OP(=O)([O-])OC[C@H]2O[C@@H](N3C=NC4=C3N=CN=C4N)[C@H](O)[C@@H]2OP(=O)([O-])[O-])C1(C)C
- (Z,S)-pyrethrolone (MNXM9514; chebi:39111), C11H14O2, charge 0, SMILES C=C/C=C\CC1=C(C)[C@@H](O)CC1=O

The same reaction in each source database:
- Rhea 60748: (Z,S)-pyrethrolone + (1R,3R)-pyrethroyl-CoA = pyrethrin II + CoA
